EC 1.3.5.2: dihydroorotate dehydrogenase (quinone) (BRENDA) (part 7 of 9)
Reaction: (S)-dihydroorotate + a quinone = Orotate + a quinol

KM (continued):
- 0.099 mM for 2,3-dimethoxy-5-methyl-1,4-benzoquinone (pH 8.0, 30°C); Toxoplasma gondii [Hortua Triana 2012]
- 0.105 mM for L-dihydroorotate (pH 8.0, 22°C, mutant R265A); Plasmodium falciparum [Baldwin 2005]
- 0.108 mM for dihydroorotate (full-length DHODH, concentration of dihydroorotate varied from 0-1.0 mM at fixed concentrations of 0.1 mM decylubiquinone and 0.06 mM 2,6-dichloroindophenol); Candida albicans [Zameitat 2006]
- 0.111 mM for dihydroorotate (N-terminally truncated DHODH, concentration of dihydroorotate varied from 0-1.0 mM at fixed concentrations of 0.1 mM decylubiquinone and 0.06 mM 2,6-dichloroindophenol); Candida albicans [Zameitat 2006]
- 0.112 mM for decylubiquinone (pH 8.0, 30°C, wild-type); Arabidopsis thaliana [Ullrich 2002]
- 0.114 mM for L-dihydroorotate (pH 8.0, 25°C, cosubstrate Q0, N-terminally truncated protein); Plasmodium falciparum [Baldwin 2002]
- 0.115 mM for S-dihydroorotate; Enterococcus faecalis [Marcinkeviciene 2000]
- 0.121 mM for dihydroorotate (pH 8.0, 30°C, DELTA1-75 mutant); Arabidopsis thaliana [Ullrich 2002]
- 0.122 mM for dihydroorotate (full-length DHODH, fixed concentration of dihydroorotate of 1.0 mM and varied concentrations of 2,6-dichloroindophenol from 0-0.2 mM); Candida albicans [Zameitat 2006]
- 0.123 mM for L-dihydroorotate (pH 8.0, 22°C, mutant H185A); Plasmodium falciparum [Baldwin 2005]
- 0.132 mM for 2,5-dimethyl-p-benzoquinone (pH 8.0, 30°C); Toxoplasma gondii [Hortua Triana 2012]
- 0.1542 mM for methyl dihydroorotate; Bos taurus [Hines 1989]
- 0.17 mM for coenzyme Q0 (pH 8.2, 25°C); Schistosoma mansoni [Nonato 2019]
- 0.184 mM for menadione; Bos taurus [Hines 1986, Hines 1989]
- 0.23 mM for dihydroorotate (pH 8.2, 25°C); Schistosoma mansoni [Nonato 2019]
- 0.265 mM for (S)-dihydroorotate (mutant N302S, pH 8.0, 22°C); Toxoplasma gondii [Hegewald 2013]
- 0.265 mM for (S)-dihydroorotate (mutant enzyme N302S, at pH 8.0 and 25°C); Toxoplasma gondii [Hegewald 2013]
- 0.29 mM for dihydroorotate (pH 8.2, 25°C); Homo sapiens [Nonato 2019]
- 0.341 mM for decylubiquinone (pH 8.0, 30°C, DELTA1-75 mutant); Arabidopsis thaliana [Ullrich 2002]
- 0.35 mM for coenzyme Q0 (pH 8.2, 25°C); Homo sapiens [Nonato 2019]
- 11 mM for coenzyme Q1 (wild-type, pH 8.0, 25°C); Plasmodium falciparum [Malmquist 2008]
- 12 mM for coenzyme QD (mutant I272A, pH 8.0, 25°C); Plasmodium falciparum [Malmquist 2008]
- 13 mM for coenzyme QD (wild-type, pH 8.0, 25°C); Plasmodium falciparum [Malmquist 2008]
- 15 mM for coenzyme Q1 (mutant F188A, pH 8.0, 25°C); Plasmodium falciparum [Malmquist 2008]
- 16 mM for coenzyme Q1 (mutant F227A, pH 8.0, 25°C); Plasmodium falciparum [Malmquist 2008]
- 16 mM for coenzyme Q1 (mutant Y528A, pH 8.0, 25°C); Plasmodium falciparum [Malmquist 2008]
- 16 mM for coenzyme QD (mutant L531A, pH 8.0, 25°C); Plasmodium falciparum [Malmquist 2008]
- 17 mM for coenzyme Q1 (mutant L531A, pH 8.0, 25°C); Plasmodium falciparum [Malmquist 2008]
- 20 mM for coenzyme Q1 (mutant Y528F, pH 8.0, 25°C); Plasmodium falciparum [Malmquist 2008]
- 20 mM for coenzyme QD (mutant F188A, pH 8.0, 25°C); Plasmodium falciparum [Malmquist 2008]
- 20 mM for coenzyme QD (mutant F227A, pH 8.0, 25°C); Plasmodium falciparum [Malmquist 2008]
- 22 mM for coenzyme Q1 (mutant H185A, pH 8.0, 25°C); Plasmodium falciparum [Malmquist 2008]
- 26 mM for coenzyme QD (mutant R265A, pH 8.0, 25°C); Plasmodium falciparum [Malmquist 2008]
- 34 mM for coenzyme QD (mutant H185A, pH 8.0, 25°C); Plasmodium falciparum [Malmquist 2008]
- 38 mM for coenzyme Q1 (mutant R265A, pH 8.0, 25°C); Plasmodium falciparum [Malmquist 2008]
- 45 mM for coenzyme QD (mutant Y528W, pH 8.0, 25°C); Plasmodium falciparum [Malmquist 2008]
- 48 mM for coenzyme Q1 (mutant Y528W, pH 8.0, 25°C); Plasmodium falciparum [Malmquist 2008]
- 53 mM for coenzyme QD (mutant Y528F, pH 8.0, 25°C); Plasmodium falciparum [Malmquist 2008]
- 7.8 mM for coenzyme Q1 (mutant I272A, pH 8.0, 25°C); Plasmodium falciparum [Malmquist 2008]
- 8.8 mM for coenzyme QD (mutant Y528A, pH 8.0, 25°C); Plasmodium falciparum [Malmquist 2008]

kcat:
- relative turnover numbers for wild-type and mutants listed for (S)-dihydroorotate and ubiquinone6; Homo sapiens [Davis 1997]
- 0.083 s-1 for O2 (mutant I272A, pH 8.0, 25°C); Plasmodium falciparum [Malmquist 2008]
- 0.1 s-1 for O2 (mutant Y528A, pH 8.0, 25°C); Plasmodium falciparum [Malmquist 2008]
- 0.12 s-1 for coenzyme QD (mutant Y528A, pH 8.0, 25°C); Plasmodium falciparum [Malmquist 2008]
- 0.18 s-1 for O2 (mutant Y528W, pH 8.0, 25°C); Plasmodium falciparum [Malmquist 2008]
- 0.19 s-1 for coenzyme Q1 (mutant Y528A, pH 8.0, 25°C); Plasmodium falciparum [Malmquist 2008]
- 0.25 s-1 for O2 (mutant L531A, pH 8.0, 25°C); Plasmodium falciparum [Malmquist 2008]
- 0.25 s-1 for S-dihydroorotate; Plasmodium falciparum [Krungkrai 1995]
- 0.36 s-1 for ubiquinone6; Plasmodium falciparum [Krungkrai 1995]
- 0.42 s-1 for O2 (wild-type, pH 8.0, 25°C); Plasmodium falciparum [Malmquist 2008]
- 0.43 s-1 for O2 (mutant F227A, pH 8.0, 25°C); Plasmodium falciparum [Malmquist 2008]
- 0.44 s-1 for O2 (mutant R265A, pH 8.0, 25°C); Plasmodium falciparum [Malmquist 2008]
- 0.53 s-1 for O2 (mutant F188A, pH 8.0, 25°C); Plasmodium falciparum [Malmquist 2008]
- 0.57 s-1 for O2 (mutant H185A, pH 8.0, 25°C); Plasmodium falciparum [Malmquist 2008]
- 0.63 s-1 for O2 (mutant Y528F, pH 8.0, 25°C); Plasmodium falciparum [Malmquist 2008]
- 0.78 s-1 for dihydroorotate (pH 8.2, 25°C); Homo sapiens [Nonato 2019]
- 1.2 s-1 for coenzyme QD (mutant Y528F, pH 8.0, 25°C); Plasmodium falciparum [Malmquist 2008]
- 1.4 s-1 for dihydroorotate (mutant H185A); Plasmodium falciparum [Heikkilä 2007]
- 1.4 s-1 for L-dihydroorotate (mutant enzyme H185A); Plasmodium falciparum [Heikkilä 2007]
- 1.5 s-1 for coenzyme Q1 (mutant I272A, pH 8.0, 25°C); Plasmodium falciparum [Malmquist 2008]
- 1.7 s-1 for L-dihydroorotate (pH 8.0, 22°C, mutant H185A); Plasmodium falciparum [Baldwin 2005]
- 1.8 s-1 for coenzyme QD (mutant I272A, pH 8.0, 25°C); Plasmodium falciparum [Malmquist 2008]
- 1.8 s-1 for decylubiquinone (pH 8.0, 25°C, cosubstrate L-dihydroorotate, N-terminally truncated protein); Plasmodium falciparum [Baldwin 2002]
- 1.8 s-1 for L-dihydroorotate (pH 8.0, 25°C, cosubstrate Q0, N-terminally truncated protein); Plasmodium falciparum [Baldwin 2002]
- 1.8 s-1 for ubiquinone-4 (pH 8.0, 25°C, cosubstrate L-dihydroorotate, N-terminally truncated protein); Plasmodium falciparum [Baldwin 2002]
- 1.9 s-1 for coenzyme Q1 (mutant Y528F, pH 8.0, 25°C); Plasmodium falciparum [Malmquist 2008]
- 10.7 s-1 for (S)-dihydroorotate (DELTA2-37 mutant enzyme); Drosophila melanogaster [Loffler 2002]
- 12 s-1 for coenzyme QD (wild-type, pH 8.0, 25°C); Plasmodium falciparum [Malmquist 2008]
- 12.3 s-1 for dihydroorotate (mutant F188A); Plasmodium falciparum [Heikkilä 2007]
- 12.3 s-1 for L-dihydroorotate (mutant enzyme F188A); Plasmodium falciparum [Heikkilä 2007]
- 15.8 s-1 for dihydroorotate (wild-type); Plasmodium falciparum [Heikkilä 2007]
- 15.8 s-1 for L-dihydroorotate (wild-type enzyme); Plasmodium falciparum [Heikkilä 2007]
- 16.1 s-1 for dihydroorotate (mutant R265K); Plasmodium falciparum [Heikkilä 2007]
- 16.1 s-1 for L-dihydroorotate (mutant enzyme R265K); Plasmodium falciparum [Heikkilä 2007]
- 18.3 s-1 for menadione; Bos taurus [Hines 1989]
- 19.7 s-1 for S-dihydroorotate (pH 8.5, 4°C, with menadione); Escherichia coli [Palfey 2001]
- 2 s-1 for L-dihydroorotate (pH 8.0, 25°C, cosubstrate Q4, N-terminally truncated protein); Plasmodium falciparum [Baldwin 2002]
- 2 s-1 for L-dihydroorotate (pH 8.0, 25°C, cosubstrate Q6, N-terminally truncated protein); Plasmodium falciparum [Baldwin 2002]
- 2 s-1 for L-dihydroorotate (pH 8.0, 25°C, cosubstrate QD, N-terminally truncated protein); Plasmodium falciparum [Baldwin 2002]
- 2 s-1 for L-dihydroorotate (pH 8.0, 25°C, cosubstrate vitamin K3, N-terminally truncated protein); Plasmodium falciparum [Baldwin 2002]
- 2 s-1 for ubiquinone-6 (pH 8.0, 25°C, cosubstrate L-dihydroorotate, N-terminally truncated protein); Plasmodium falciparum [Baldwin 2002]
- 2.1 s-1 for dihydroorotate (full-length DHODH); Candida albicans [Zameitat 2006]
- 2.2 s-1 for dihydroorotate (N-terminally truncated DHODH); Candida albicans [Zameitat 2006]
- 2.6 s-1 for coenzyme Q1 (mutant F188A, pH 8.0, 25°C); Plasmodium falciparum [Malmquist 2008]
- 2.6 s-1 for coenzyme Q1 (mutant F227A, pH 8.0, 25°C); Plasmodium falciparum [Malmquist 2008]
- 21 s-1 for ubiquinone-30 (pH 8.0, 30°C); Toxoplasma gondii [Hortua Triana 2012]
- 29 s-1 for 1,4-Naphthoquinone (pH 8.0, 30°C); Toxoplasma gondii [Hortua Triana 2012]
- 3.1 s-1 for coenzyme Q1 (mutant R265A, pH 8.0, 25°C); Plasmodium falciparum [Malmquist 2008]
- 3.5 s-1 for coenzyme QD (mutant F227A, pH 8.0, 25°C); Plasmodium falciparum [Malmquist 2008]
- 30 s-1 for (S)-dihydroorotate (pH 8, 30°C); Solanum tuberosum [Garavito 2019]
- 32 s-1 for 2,3-dimethoxy-5-methyl-1,4-benzoquinone (pH 8.0, 30°C); Toxoplasma gondii [Hortua Triana 2012]
- 38 s-1 for (S)-dihydroorotate (mutant N302S, pH 8.0, 22°C); Toxoplasma gondii [Hegewald 2013]
- 38 s-1 for (S)-dihydroorotate (mutant enzyme N302S, at pH 8.0 and 25°C); Toxoplasma gondii [Hegewald 2013]
- 38 s-1 for decylubiquinone (mutant enzyme N302S, at pH 8.0 and 25°C); Toxoplasma gondii [Hegewald 2013]
- 4.3 s-1 for coenzyme QD (mutant F188A, pH 8.0, 25°C); Plasmodium falciparum [Malmquist 2008]
- 4.6 s-1 for L-dihydroorotate (pH 8.0, 22°C, mutant R265A); Plasmodium falciparum [Baldwin 2005]
- 4.8 s-1 for (S)-dihydroorotate (DELTA22-37 mutant enzyme); Drosophila melanogaster [Loffler 2002]
- 44 s-1 for 2,5-dimethyl-p-benzoquinone (pH 8.0, 30°C); Toxoplasma gondii [Hortua Triana 2012]
- 44.2 s-1 for coenzyme Q6; Bos taurus [Hines 1989]
- 45.4 s-1 for methyl-dihydroorotate; Bos taurus [Hines 1989]
- 5 s-1 for coenzyme QD (mutant R265A, pH 8.0, 25°C); Plasmodium falciparum [Malmquist 2008]
- 5.1 s-1 for (S)-dihydroorotate (DELTA2-21 mutant enzyme); Drosophila melanogaster [Loffler 2002]
- 5.1 s-1 for coenzyme Q1 (mutant L531A, pH 8.0, 25°C); Plasmodium falciparum [Malmquist 2008]
- 5.1 s-1 for coenzyme Q1 (mutant Y528W, pH 8.0, 25°C); Plasmodium falciparum [Malmquist 2008]
- 5.7 s-1 for (S)-dihydroorotate (mutant Y318L, 22°C, pH 7.0); Escherichia coli [Shi 2004]
- 50.4 s-1 for dihydroorotate; Bos taurus [Hines 1989]
- 6.8 s-1 for coenzyme QD (mutant Y528W, pH 8.0, 25°C); Plasmodium falciparum [Malmquist 2008]
- 61 s-1 for ubiquinone-50 (pH 8.0, 30°C); Toxoplasma gondii [Hortua Triana 2012]
- 7.3 s-1 for coenzyme Q1 (mutant H185A, pH 8.0, 25°C); Plasmodium falciparum [Malmquist 2008]
- 7.5 s-1 for (S)-dihydroorotate (wild-type recombinant enzyme); Drosophila melanogaster [Loffler 2002]
- 7.8 s-1 for coenzyme Q1 (wild-type, pH 8.0, 25°C); Plasmodium falciparum [Malmquist 2008]
- 7.8 s-1 for L-dihydroorotate (pH 8.0, 22°C, wild-type); Plasmodium falciparum [Baldwin 2005]
- 7.9 s-1 for coenzyme QD (mutant H185A, pH 8.0, 25°C); Plasmodium falciparum [Malmquist 2008]
- 71 s-1 for S-dihydroorotate; Mus musculus [Ullrich 2001]
- 72.9 s-1 for dihydroorotate (pH 8.0, 30°C, DELTA1-75 mutant); Arabidopsis thaliana [Ullrich 2002]
- 75 s-1 for (S)-dihydroorotate (pH 8, 30°C); Phytophthora infestans [Garavito 2019]
- 75 s-1 for S-dihydroorotate; Homo sapiens [Ullrich 2001]
- 8.2 s-1 for dihydroorotate (pH 8.0, 30°C, wild-type); Arabidopsis thaliana [Ullrich 2002]
- 8.6 s-1 for coenzyme QD (mutant L531A, pH 8.0, 25°C); Plasmodium falciparum [Malmquist 2008]
- 82 s-1 for (S)-dihydroorotate (pH 8.0, 30°C); Toxoplasma gondii [Hortua Triana 2012]
- 86 s-1 for (S)-dihydroorotate (wild type enzyme, at pH 8.0 and 25°C); Toxoplasma gondii [Hegewald 2013]
- 86 s-1 for (S)-dihydroorotate (wild-type, pH 8.0, 22°C); Toxoplasma gondii [Hegewald 2013]
- 86 s-1 for decylubiquinone (wild type enzyme, at pH 8.0 and 25°C); Toxoplasma gondii [Hegewald 2013]
- 89 s-1 for decylubiquinone (pH 8.0, 30°C); Toxoplasma gondii [Hortua Triana 2012]
- 9.3 s-1 for (S)-dihydroorotate (mutant Y318L, 22°C, pH 7.0, presence of 0.1% TritonX-100); Escherichia coli [Shi 2004]
- 95 s-1 for S-dihydroorotate; Rattus norvegicus [Ullrich 2001]

kcat/KM:
- 1000 mM-1 s-1 for coenzyme QD (pH 8, 30°C); Solanum tuberosum [Garavito 2019]
- 1100 mM-1 s-1 for (S)-dihydroorotate (wild type enzyme, at pH 8.0 and 25°C); Toxoplasma gondii [Hegewald 2013]
- 1100 mM-1 s-1 for (S)-dihydroorotate (wild-type, pH 8.0, 22°C); Toxoplasma gondii [Hegewald 2013]
- 1300 mM-1 s-1 for (S)-dihydroorotate (pH 8, 30°C); Phytophthora infestans [Garavito 2019]
- 140 mM-1 s-1 for (S)-dihydroorotate (mutant N302S, pH 8.0, 22°C); Toxoplasma gondii [Hegewald 2013]
- 1400 mM-1 s-1 for (S)-dihydroorotate (mutant enzyme N302S, at pH 8.0 and 25°C); Toxoplasma gondii [Hegewald 2013]
- 1500 mM-1 s-1 for (S)-dihydroorotate (pH 8, 30°C); Solanum tuberosum [Garavito 2019]
- 2300 mM-1 s-1 for decylubiquinone (wild type enzyme, at pH 8.0 and 25°C); Toxoplasma gondii [Hegewald 2013]
- 2300 mM-1 s-1 for decylubiquinone (wild-type, pH 8.0, 22°C); Toxoplasma gondii [Hegewald 2013]
- 2500 mM-1 s-1 for decylubiquinone (mutant N302S, pH 8.0, 22°C); Toxoplasma gondii [Hegewald 2013]
- 2500 mM-1 s-1 for decylubiquinone (mutant enzyme N302S, at pH 8.0 and 25°C); Toxoplasma gondii [Hegewald 2013]
- 4900 mM-1 s-1 for coenzyme QD (pH 8, 30°C); Phytophthora infestans [Garavito 2019]

Specific activity:
- highest activities in ileum and colon; Rattus norvegicus [Loeffler 1996]
- 0.0002672 µmol/min/mg (37°C); Plasmodium falciparum [Krungkrai 1995]
- 0.0017 µmol/min/mg (pH 7.4, 25°C); Eimeria tenella [Matsubayashi 2019]
- 0.0026 µmol/min/mg (kidney); Cavia porcellus [Loeffler 1996]
- 0.0026 µmol/min/mg (liver); Sus scrofa [Loeffler 1996]
- 0.0054 µmol/min/mg (kidney); Sus scrofa [Loeffler 1996]
- 0.0054 µmol/min/mg (liver); Rattus norvegicus [Loeffler 1996]
- 0.0066 µmol/min/mg (heart); Bos taurus [Loeffler 1996]
- 0.0078 µmol/min/mg (heart); Sus scrofa [Loeffler 1996]
- 0.015 µmol/min/mg (EAT cells); Mus musculus [Loeffler 1996]
- 1.1-23 µmol/min/mg (with 0.5 mM fumarate); Escherichia coli, Lactococcus lactis [Bjoernberg 1999]
- 1.1-7.7 µmol/min/mg (with O2); Escherichia coli, Lactococcus lactis [Bjoernberg 1999]
- 1.49 µmol/min/mg; Homo sapiens [Copeland 1995]
- 101 µmol/min/mg; Mus musculus [Ullrich 2001]
- 103 µmol/min/mg; Bos taurus [Hines 1986]
- 107 µmol/min/mg; Homo sapiens [Ullrich 2001]
- 119000 µmol/min/mg (cosubstrate O2, pH 7.5); Trypanosoma cruzi [Takashima 2002]
- 125 µmol/min/mg; Rattus norvegicus [Ullrich 2001]
- 130 µmol/min/mg (expressed in SF21 insect cells); Rattus norvegicus [Bader 1998]
- 130-150 µmol/min/mg; Rattus norvegicus [Bader 1998]
- 15 µmol/min/mg; Neurospora crassa [Miller 1978]
- 150 µmol/min/mg; Homo sapiens [Bader 1998]
- 150 µmol/min/mg (expressed in Escherichia coli); Homo sapiens [Bader 1998]
- 20-24 µmol/min/mg (with 0.02 mM ubiquinone0); Escherichia coli, Lactococcus lactis [Bjoernberg 1999]
- 22 µmol/min/mg (with 0.02 mM 2,6-dichlorophenolindophenol); Escherichia coli, Lactococcus lactis [Bjoernberg 1999]
- 245000 µmol/min/mg (cosubstrate 2,6-dichlorophenolindophenol, pH 7.5); Trypanosoma cruzi [Takashima 2002]
- 3.63 µmol/min/mg; Escherichia coli [Karibian 1978]
- 548000 µmol/min/mg (cosubstrate Q1, pH 7.5); Trypanosoma cruzi [Takashima 2002]
- 6 µmol/min/mg (using decylubiquinone and 2,6-dichloroindophenol as acceptor); Candida albicans [Zameitat 2006]
- 69 µmol/min/mg (recombinant full-length enzyme, pH 8.0, 30°C); Homo sapiens [Rodriguez 2020]
- 7.4-58 µmol/min/mg (with 0.02 mM decylubiquinone); Escherichia coli, Lactococcus lactis [Bjoernberg 1999]
- 83 µmol/min/mg (expressed in Escherichia coli); Rattus norvegicus [Bader 1998]
- 84 µmol/min/mg (pH 8.0, 30°C); Toxoplasma gondii [Hortua Triana 2012]
- 9.1-14.5 µmol/min/mg (with 0.02 mM menadione); Escherichia coli, Lactococcus lactis [Bjoernberg 1999]
- 9.6 µmol/min/mg (recombinant enzyme, electron acceptor decylubiquinone); Drosophila melanogaster [Loffler 2002]
- 94 µmol/min/mg (recombinant N-terminally truncated enzyme, pH 8, 30°C); Homo sapiens [Rodriguez 2020]
- 99 µmol/min/mg (with L-dihydroorotate and 2,6-dichloroindophenol as substrates, at 30°C); Homo sapiens [Zameitat 2007]

Function:
- metabolism (DHODH is the fourth enzyme in the biosynthesis of pyrimidines); Rattus norvegicus [Schaefer 2010]
- physiological function (DHODH catalyzes the rate-limiting step in the pyrimidine biosynthetic pathway); Plasmodium berghei, Plasmodium vivax, Plasmodium falciparum [Booker 2010]
- physiological function (Plasmodium DHODH is an essential mitochondrial enzyme that catalyzes the flavin mononucleotide-dependent formation of orotic acid, a key step in de novo pyrimidine biosynthesis); Plasmodium falciparum [Ojha 2010]
- physiological function (dihydroorotate dehydrogenase is associated with mitochondrial electron transport and required for de novo pyrimidine synthesis, and is required for N-(4-hydroxyphenyl)retinamide-induced reactive oxygen species production and apoptosis. Chemical inhibition of DHODH activity or the reduction of DHODH protein suppresses 4HPR-induced ROS production and apoptosis in transformed skin and prostate epithelial cells, overview); Homo sapiens [Hail 2010]
- physiological function (enzyme employs a two-site Ping-Pong steady-state mechanism of catalysis. In the first and reductive half-reaction, the enzyme oxidizes dihydroorotate to orotate with the concomitant reduction of FMN to FMNH2. In the second and oxidative half-reaction, FMNH2 is reoxidized by reducing the quinone to quinol); Schistosoma mansoni [Nonato 2019]
- physiological function (the enzyme is involved in de novo biosynthesis of pyrimidines); Homo sapiens [Phillips 2010]
- physiological function (the enzyme is involved in de novo biosynthesis of pyrimidines, which is essential in malaria. Absence of pyrimidine salvage pathways in Plasmodium, thus the de novo pathway provides the only source of pyrimidines for cell growth. The mitochondrial enzyme requires oxidized ubiquinone, thus coupling pyrimidine biosynthesis to the respiratory chain); Plasmodium falciparum [Phillips 2010]
- physiological function (the gene appears to be essential, because while gene tagging is successful at the TgDHOD gene locus, attempts to delete the TgDHOD gene were not successful in the KU80 background); Toxoplasma gondii [Hortua Triana 2012]

Expression:
- down-regulated (suppression of enzyme expression by siRNA of DHODH); Homo sapiens [Hail 2010]

Localisation:
- cytoplasm; Escherichia coli [Bjoernberg 1999]
- cytosol; Trypanosoma cruzi [Takashima 2002]
- membrane; Escherichia coli, Homo sapiens [Rowland 2000, Bjoernberg 1999, Palfey 2001, Copeland 1995]
- membrane (associated to); Escherichia coli [Shi 2004]
- membrane (electron spin resonance spectra show that the N-terminal binds to membranes and experiences a somewhat high flexibility that could be related to the role of this region as a molecular lid controlling the entrance of the enzyme's active site and thus allowing the enzyme to give access to quinones that are dispersed in the membrane and that are necessary for the catalysis); Escherichia coli [Couto 2011]
- mitochondrial inner membrane; Homo sapiens [Hail 2010]
- mitochondrial membrane; Plasmodium berghei, Plasmodium vivax, Plasmodium falciparum [Booker 2010]
- mitochondrion; Homo sapiens, Rattus norvegicus, Plasmodium falciparum, Bos taurus, Solanum lycopersicum, Toxoplasma gondii, Schistosoma mansoni, Phytophthora infestans, Solanum tuberosum [Davis 1997, Bruneau 1998, Bader 1998, Krungkrai 1995, Hines 1986, Hines 1989, Miersch 1986, Knecht 1996, Knecht 1997, Ojha 2010, Gujjar 2009, Schaefer 2010, Hortua Triana 2012, Hegewald 2013, Hey-Mogensen 2014, Stocks 2014, Nonato 2019, Garavito 2019]
- mitochondrion (a class 2 mitochondrial enzyme); Homo sapiens, Plasmodium falciparum [Phillips 2010]
- mitochondrion (cardiolipin enhances the interaction of truncated DHODH with lipid bilayers, but the presence of the transmembrane domain in human DHODH is necessary for stable binding to and securing its location at the outer surface of the inner mitochondrial membrane); Homo sapiens [Rodriguez 2020]
- mitochondrion (inner membrane); Homo sapiens, Mus musculus, Rattus norvegicus, Cavia porcellus, Sus scrofa, Bos taurus, Plasmodium falciparum [Copeland 1995, Ullrich 2001, Loeffler 1996, Krungkrai 1995, Forman 1978]
- mitochondrion (integral protein); Homo sapiens [Ullrich 2001]
- mitochondrion (membrane); Neurospora crassa [Miller 1978]
- mitochondrion (outer membrane of); Plasmodium falciparum [Baldwin 2002]

Source tissue:
- distribution in various tissues; Homo sapiens, Rattus norvegicus [Loeffler 1996]
- no activity in colorectal carcinoma cells; Homo sapiens [Hail 2010]
- brain; Rattus norvegicus [Schaefer 2010]
- brain (presence of enzymatically active DHODH in many regions of the central nervous system, albeit at different intensities. High levels of both DHODH activity and immunoreactivity are observed in the neocortex, hippocampus, spinal cord and choroid plexus. Lower levels are seen in the cerebellum, and only marginal expression in brain stem); Rattus norvegicus [Schaefer 2010]
- brain stem (very low enzyme level); Rattus norvegicus [Schaefer 2010]
- brain stem (very low level both of expression and activity); Rattus norvegicus [Schaefer 2010]
- carcinoma cell (colon cancer has a high expression of DHODH and HCT-116 is sensitive to DHODH inhibition, while DHODH is not overexpressed in pancreatic cancer); Homo sapiens [Madak 2018]
- cell culture; Solanum lycopersicum [Miersch 1986]
- central nervous system (regiospecific distribution of DHODH, immunohistochemic analysis, overview); Rattus norvegicus [Schaefer 2010]
- cerebellum (low enzyme level); Rattus norvegicus [Schaefer 2010]
- cerebellum (low level both of expression and activity); Rattus norvegicus [Schaefer 2010]
- cerebral cortex (high enzyme level); Rattus norvegicus [Schaefer 2010]
- choroid plexus (high level both of expression and activity); Rattus norvegicus [Schaefer 2010]
- COLO-16 cell; Homo sapiens [Hail 2010]
- colon; Rattus norvegicus [Loeffler 1996]
- colonic cancer cell; Homo sapiens [Madak 2018]
- Ehrlich ascites carcinoma cell; Mus musculus [Loeffler 1996]
- gland; Rattus norvegicus [Loeffler 1996]
- HaCaT cell (premalignant); Homo sapiens [Hail 2010]
- HCT-116 cell; Homo sapiens [Madak 2018]
- heart; Sus scrofa, Bos taurus, Rattus norvegicus [Loeffler 1996]
- hippocampus (high enzyme level); Rattus norvegicus [Schaefer 2010]
- hippocampus (high level both of expression and activity); Rattus norvegicus [Schaefer 2010]
- ileum; Rattus norvegicus [Loeffler 1996]
- intestine; Rattus norvegicus [Loeffler 1996]
- keratinocyte; Homo sapiens [Hail 2010]
- kidney; Cavia porcellus, Homo sapiens, Sus scrofa, Rattus norvegicus [Loeffler 1996]
- liver; Homo sapiens, Sus scrofa, Rattus norvegicus, Bos taurus [Davis 1997, Copeland 1995, Loeffler 1996, Forman 1978, Hines 1986, Hines 1989, Knecht 1997]
- lung; Rattus norvegicus [Loeffler 1996]
- MiaPaCa-2 cell; Homo sapiens [Madak 2018]
- mycelium; Neurospora crassa [Miller 1978]
- myeloma cell; Homo sapiens [Baumann 2009]
- neocortex (high level both of expression and activity); Rattus norvegicus [Schaefer 2010]
- neuron; Rattus norvegicus [Schaefer 2010]
- pancreatic cancer cell; Homo sapiens [Madak 2018]
- prostate epithelium (DHODH protein is expressed in premalignant and malignant prostate epithelial cells); Homo sapiens [Hail 2010]
- PWR-1E cell; Homo sapiens [Hail 2010]
- reproductive system; Rattus norvegicus [Loeffler 1996]
- skeletal muscle; Rattus norvegicus [Loeffler 1996, Hey-Mogensen 2014]
- skin; Homo sapiens, Rattus norvegicus [Loeffler 1996]
- skin (DHODH protein is expressed in premalignant and malignant skin cells); Homo sapiens [Hail 2010]
- spinal cord (high level both of expression and activity); Rattus norvegicus [Schaefer 2010]
- spleen; Homo sapiens [Bruneau 1998]
- stomach; Rattus norvegicus [Loeffler 1996]
- trachea; Rattus norvegicus [Loeffler 1996]
- U-937 cell (promyelomonocytic, histiocytic); Homo sapiens [Bruneau 1998]

References:
[Rowland 2000] Rowland, P.; Norager, S.; Jensen, K.F.; Larsen, S. Crystallization and preliminary x-ray studies of membrane-associated Escherichia coli dihydroorotate dehydrogenase (2000), Acta Crystallogr. Sect. D, 56, 659-661.
[Bjoernberg 1999] Bjoernberg, O.; Gruener, A.C.; Roepstorff, P.; Jensen, K.F. The activity of Escherichia coli dihydroorotate dehydrogenase is dependent on a conserved loop identified by sequence homology, mutagenesis, and limited proteolysis (1999), Biochemistry, 38, 2899-2908.
[Palfey 2001] Palfey, B.A.; Bjoernberg, O.; Jensen, K.F. Insight into the chemistry of flavin reduction and oxidation in Escherichia coli dihydroorotate dehydrogenase obtained by rapid reaction studies (2001), Biochemistry, 40, 4381-4390.
[Davis 1997] Davis, J.P.; Copeland, R.A. Histidine to alanine mutants of human dihydroorotate dehydrogenase. Identification of a brequinar-resistant mutant enzyme (1997), Biochem. Pharmacol., 54, 459-465.
[Copeland 1995] Copeland, R.A.; Davis, J.P.; Dowling, R.L.; Lombardo, D.; Murphy, K.B.; Patterson, T.A. Recombinant human dihydroorotate dehydrogenase: expression, purification, and characterization of a catalytically functional truncated enzyme (1995), Arch. Biochem. Biophys., 323, 79-86.
[Bruneau 1998] Bruneau, J.M.; Yea, C.M.; Spinella-Jaegle, S.; Fudali, C.; Woodward, K.; Robson, P.A.; Sautes, C.; Westwood, R.; Kuo, E.A.; Williamson, R.A.; Ruuth, E. Purification of human dihydro-orotate dehydrogenase and its inhibition by A77 1726, the active metabolite of leflunomide (1998), Biochem. J., 336, 299-303.
[Ullrich 2001] Ullrich, A.; Knecht, W.; Fries, M.; Loffler, M. Recombinant expression of N-terminal truncated mutants of the membrane bound mouse, rat and human flavoenzyme dihydroorotate dehydrogenase. A versatile tool to rate inhibitor effects? (2001), Eur. J. Biochem., 268, 1861-1868.
[Loeffler 1996] Loeffler, M.; Becker, C.; Wegerle, E.; Schuster, G. Catalytic enzyme histochemistry and biochemical analysis of dihydroorotate dehydrogenase/oxidase and succinate dehydrogenase in mammalian tissues, cells and mitochondria (1996), Histochem. Cell Biol., 105, 119-128.
[Bader 1998] Bader, B.; Knecht, W.; Fries, M.; Loffler, M. Expression, purification, and characterization of histidine-tagged rat and human flavoenzyme dihydroorotate dehydrogenase (1998), Protein Expr. Purif., 13, 414-422.
[Krungkrai 1995] Krungkrai, J. Purification, characterization and localization of mitochondrial dihydroorotate dehydrogenase in Plasmodium falciparum, human malaria parasite (1995), Biochim. Biophys. Acta, 1243, 351-360.
[Marcinkeviciene 2000] Marcinkeviciene, J.; Jiang, W.; Locke, G.; Kopcho, L.M.; Rogers, M.J.; Copeland, R.A. A second dihydroorotate dehydrogenase (Type A) of the human pathogen Enterococcus faecalis: expression, purification, and steady-state kinetic mechanism (2000), Arch. Biochem. Biophys., 377, 178-186.
[Forman 1978] Forman, H.J.; Kennedy, J. Mammalian dihydroorotate dehydrogenase: physical and catalytic properties of the primary enzyme (1978), Arch. Biochem. Biophys., 191, 23-31.
[Miller 1978] Miller, R.W. Dihydroorotate dehydrogenase (Neurospora) (1978), Methods Enzymol., 51, 63-69.
[Hines 1986] Hines, V.; Keys, L.D.; Johnston, M. Purification and properties of the bovine liver mitochondrial dihydroorotate dehydrogenase [published erratum appears in J Biol Chem 1987 Nov 5;262(31):15322] (1986), J. Biol. Chem., 261, 11386-11392.
[Hines 1989] Hines, V.; Johnston, M. Analysis of the kinetic mechanism of the bovine liver mitochondrial dihydroorotate dehydrogenase (1989), Biochemistry, 28, 1222-1226.
[Karibian 1978] Karibian, D. Dihydroorotate dehydrogenase (Escherichia coli) (1978), Methods Enzymol., 51, 58-63.
[Miersch 1986] Miersch, J.; Krauss, G.J.; Metzger, U. Properties and subcellular localization of dihydroorotate dehydrogenase in cells of tomato suspension culture (1986), J. Plant Physiol., 122, 55-66.
[Knecht 1996] Knecht, W.; Bergjohann, U.; Gonski, S.; Kirschbaum, B.; Loffler, M. Functional expression of a fragment of human dihydroorotate dehydrogenase by means of the baculovirus expression vector system, and kinetic investigation of the purified recombinant enzyme (1996), Eur. J. Biochem., 240, 292-301.
[Knecht 1997] Knecht, w.; Altekruse, D.; Rotgeri, A.; Gonski, S.; Loffler, M. Rat dihydroorotate dehydrogenase: isolation of the recombinant enzyme from mitochondria of insect cells (1997), Protein Expr. Purif., 10, 89-99.
[Ullrich 2002] Ullrich, A.; Knecht, W.; Piskur, J.; Loffler, M. Plant dihydroorotate dehydrogenase differs significantly in substrate specificity and inhibition from the animal enzymes (2002), FEBS Lett., 529, 346-350.
[Loffler 2002] Loffler, M.; Knecht, W.; Rawls, J.; Ullrich, A.; Dietz, C. Drosophila melanogaster dihydroorotate dehydrogenase: the N-terminus is important for biological function in vivo but not for catalytic properties in vitro (2002), Insect Biochem. Mol. Biol., 32, 1159-1169.
[Shi 2004] Shi, J.; Palfey, B.A.; Dertouzos, J.; Jensen, K.F.; Gafni, A.; Steel, D. Multiple states of the Tyr318Leu mutant of dihydroorotate dehydrogenase revealed by single-molecule kinetics (2004), J. Am. Chem. Soc., 126, 6914-6922.
[Baldwin 2002] Baldwin, J.; Farajallah, A.M.; Malmquist, N.A.; Rathod, P.K.; Phillips, M.A. Malarial dihydroorotate dehydrogenase. Substrate and inhibitor specificity (2002), J. Biol. Chem., 277, 41827-41834.
[Baldwin 2005] Baldwin, J.; Michnoff, C.H.; Malmquist, N.A.; White, J.; Roth, M.G.; Rathod, P.K.; Phillips, M.A. High-throughput screening for potent and selective inhibitors of Plasmodium falciparum dihydroorotate dehydrogenase (2005), J. Biol. Chem., 280, 21847-21853.
[Takashima 2002] Takashima, E.; Inaoka, D.K.; Osanai, A.; Nara, T.; Odaka, M.; Aoki, T.; Inaka, K.; Harada, S.; Kita, K. Characterization of the dihydroorotate dehydrogenase as a soluble fumarate reductase in Trypanosoma cruzi (2002), Mol. Biochem. Parasitol., 122, 189-200.
[Zameitat 2006] Zameitat, E.; Gojkovic, Z.; Knecht, W.; Piskur, J.; Loeffler, M. Biochemical characterization of recombinant dihydroorotate dehydrogenase from the opportunistic pathogenic yeast Candida albicans (2006), FEBS J., 273, 3183-3191.
[Heikkilä 2007] Heikkilä, T.; Ramsey, C.; Davies, M.; Galtier, C.; Stead, A.M.W.; Johnson, A.P.; Fishwick, C.W.G.; Boa, A.N.; McConkey, G.A. Design and synthesis of potent inhibitors of the malaria parasite dihydroorotate dehydrogenase (2007), J. Med. Chem., 50, 186-191.
[Zameitat 2007] Zameitat, E.; Freymark, G.; Dietz, C.D.; Loeffler, M.; Boelker, M. Functional expression of human dihydroorotate dehydrogenase (DHODH) in pyr4 mutants of Ustilago maydis allows target validation of DHODH inhibitors in vivo (2007), Appl. Environ. Microbiol., 73, 3371-3379.
[Malmquist 2008] Malmquist, N.A.; Gujjar, R.; Rathod, P.K.; Phillips, M.A. Analysis of flavin oxidation and electron-transfer inhibition in Plasmodium falciparum dihydroorotate dehydrogenase (2008), Biochemistry, 47, 2466-2475.
[Baumann 2009] Baumann, P.; Mandl-Weber, S.; Vรถlkl, A.; Adam, C.; Bumeder, I.; Oduncu, F.; Schmidmaier, R. Dihydroorotate dehydrogenase inhibitor A771726 (leflunomide) induces apoptosis and diminishes proliferation of multiple myeloma cells (2009), Mol. Cancer Ther., 8, 366-375.
[Ojha 2010] Ojha, P.K.; Roy, K. Chemometric modeling, docking and in silico design of triazolopyrimidine-based dihydroorotate dehydrogenase inhibitors as antimalarials (2010), Eur. J. Med. Chem., 45, 4645-4656.
[Hail 2010] Hail, N.; Chen, P.; Kepa, J.J.; Bushman, L.R.; Shearn, C. Dihydroorotate dehydrogenase is required for N-(4-hydroxyphenyl)retinamide-induced reactive oxygen species production and apoptosis (2010), Free Radic. Biol. Med., 49, 109-116.
[Phillips 2010] Phillips, M.A.; Rathod, P.K. Plasmodium dihydroorotate dehydrogenase: a promising target for novel anti-malarial chemotherapy (2010), Infect. Disord. Drug Targets, 10, 226-239.
[Booker 2010] Booker, M.L.; Bastos, C.M.; Kramer, M.L.; Barker, R.H.; Skerlj, R.; Sidhu, A.B.; Deng, X.; Celatka, C.; Cortese, J.F.; Guerrero Bravo, J.E.; Crespo Llado, K.N.; Serrano, A.E.; Angulo-Barturen, I.; Jimenez-Diaz, M.B.; Viera, S.; Garuti, H.; Wittlin, S.; Papastogiannidis, P.; Lin, J.W.; Janse, C.J.; Khan, S.M. Novel inhibitors of Plasmodium falciparum dihydroorotate dehydrogenase with anti-malarial activity in the mouse model (2010), J. Biol. Chem., 285, 33054-33064.
[Gujjar 2009] Gujjar, R.; Marwaha, A.; El Mazouni, F.; White, J.; White, K.L.; Creason, S.; Shackleford, D.M.; Baldwin, J.; Charman, W.N.; Buckner, F.S.; Charman, S.; Rathod, P.K.; Phillips, M.A. Identification of a metabolically stable triazolopyrimidine-based dihydroorotate dehydrogenase inhibitor with antimalarial activity in mice (2009), J. Med. Chem., 52, 1864-1872.
[Schaefer 2010] Schaefer, C.h.M.; Schaefer, M.K.; Loefflerr, M. Region-specific distribution of dihydroorotate dehydrogenase in the rat central nervous system points to pyrimidine de novo synthesis in neurons (2010), Nucleosides Nucleotides Nucleic Acids, 29, 476-481.
[Couto 2011] Couto, S.G.; Cristina Nonato, M.; Costa-Filho, A.J. Site directed spin labeling studies of Escherichia coli dihydroorotate dehydrogenase N-terminal extension (2011), Biochem. Biophys. Res. Commun., 414, 487-492.
[Hortua Triana 2012] Hortua Triana, M.A.; Huynh, M.H.; Garavito, M.F.; Fox, B.A.; Bzik, D.J.; Carruthers, V.B.; Loeffler, M.; Zimmermann, B.H. Biochemical and molecular characterization of the pyrimidine biosynthetic enzyme dihydroorotate dehydrogenase from Toxoplasma gondii (2012), Mol. Biochem. Parasitol., 184, 71-81.
[Hegewald 2013] Hegewald, J.; Gross, U.; Bohne, W. Identification of dihydroorotate dehydrogenase as a relevant drug target for 1-hydroxyquinolones in Toxoplasma gondii (2013), Mol. Biochem. Parasitol., 190, 6-15.
[Hey-Mogensen 2014] Hey-Mogensen, M.; Goncalves, R.L.; Orr, A.L.; Brand, M.D. Production of superoxide/H2O2 by dihydroorotate dehydrogenase in rat skeletal muscle mitochondria (2014), Free Radic. Biol. Med., 72, 149-155.
[Stocks 2014] Stocks, P.A.; Barton, V.; Antoine, T.; Biagini, G.A.; Ward, S.A.; ONeill, P.M. Novel inhibitors of the Plasmodium falciparum electron transport chain (2014), Parasitology, 141, 50-65.
[Nonato 2019] Nonato, M.C.; de Padua, R.A.P.; David, J.S.; Reis, R.A.G.; Tomaleri, G.P.; DMuniz Pereira, H.; Calil, F.A. Structural basis for the design of selective inhibitors for Schistosoma mansoni dihydroorotate dehydrogenase (2019), Biochimie, 158, 180-190 .
[Garavito 2019] Garavito, M.F.; Narvaez-Ortiz, H.Y.; Pulido, D.C.; Loeffler, M.; Judelson, H.S.; Restrepo, S.; Zimmermann, B.H. Phytophthora infestans dihydroorotate dehydrogenase is a potential target for chemical control - a comparison with the enzyme from Solanum tuberosum (2019), Front. Microbiol., 10, 1479 .
[Matsubayashi 2019] Matsubayashi, M.; Inaoka, D.; Komatsuya, K.; Hatta, T.; Kawahara, F.; Sakamoto, K.; Hikosaka, K.; Yamagishi, J.; Sasai, K.; Shiba, T.; Harada, S.; Tsuji, N.; Kita, K. Novel characteristics of mitochondrial electron transport chain from Eimeria tenella (2019), Genes (Basel), 10, 29 .
[Madak 2018] Madak, J.; Cuthbertson, C.; Miyata, Y.; Tamura, S.; Petrunak, E.; Stuckey, J.; Han, Y.; He, M.; Sun, D.; Showalter, H.; Neamati, N. Design, synthesis, and biological evaluation of 4-quinoline carboxylic acids as inhibitors of dihydroorotate dehydrogenase (2018), J. Med. Chem., 61, 5162-5186 .
[Rodriguez 2020] Rodriguez, J.M.O.; Krupinska, E.; Wacklin-Knecht, H.; Knecht, W. Preparation of human dihydroorotate dehydrogenase for interaction studies with lipid bilayers (2020), Nucleosides Nucleotides Nucleic Acids, 39, 1306-1319 .